ACAT2: innate immunity interactions
Curated in InnateDB. Organism: Homo sapiens.

- LNX1 interacts with ACAT2 (physical association). two hybrid, PMID 25416956